MNXR184567: salviol synthase

Reaction: ferruginol (MNXM53319) + Reduced flavin (MNXM728242) + O2 (MNXM735438) = Flavin (MNXM729101) + salviol (MNXM745646) + H2O (WATER)
Not balanced or not checked.
Compounds:
- ferruginol (MNXM53319; chebi:78274), C20H30O, charge 0, SMILES CC(C)C1=C(O)C=C2C(=C1)CC[C@H]1C(C)(C)CCC[C@]21C
- Reduced flavin (MNXM728242; seedM:cpd21035), C12H11N4O2*, charge 0, SMILES [*]N1C2=CC(C)=C(C)C=C2NC2C(=O)NC(=O)N=C21
- O2 (MNXM735438; chebi:15379), O2, charge 0, SMILES O=O
- Flavin (MNXM729101; seedM:cpd11630), C12H9N4O2*, charge 0, SMILES [*]N1C2=CC(C)=C(C)C=C2N=C2C(=O)NC(=O)N=C21
- salviol (MNXM745646; chebi:138944), C20H30O2, charge 0, SMILES CC(C)C1=C(O)C=C2C(=C1)CC[C@H]1C(C)(C)C[C@H](O)C[C@]21C
- H2O (WATER; mnx:WATER), H2O, charge 0, SMILES [H]O[H]
EC numbers: 1.14.14.62 (salviol synthase)

The same reaction in each source database:
- ModelSEED rxn42364: O2 + Ferruginol + Reduced flavin = H2O + H+ + Flavin + salviol
